One subsystem of Chang2011_MetabolicNetworkReconstruction_ChlamydomonasReinhardtii (BioModels MODEL1106200000), a genome-scale metabolic model of Chlamydomonas reinhardtii: 18 reactions and 4 genes.

1. alpha-carotene transport
   alpha-Carotene [chloroplast] <-> alpha-Carotene [thylakoid Lumen]

2. beta carotene transport (Thylakoid Lumen)
   beta-Carotene [thylakoid Lumen] <-> beta-Carotene [chloroplast]

3. chlorophyll a transport, lumen
   Chlorophyll a [chloroplast] <-> Chlorophyll a [thylakoid Lumen]

4. chlorophyllide b transport, lumen
   Chlorophyllide b [chloroplast] <-> Chlorophyllide b [thylakoid Lumen]

5. gamma-carotene transport
   gamma-Carotene [chloroplast] <-> gamma-Carotene [thylakoid Lumen]

6. Geranylgeranyl diphosphate transport via diffusion, thylakoid lumen
   Geranylgeranyl diphosphate [chloroplast] <-> Geranylgeranyl diphosphate [thylakoid Lumen]

7. oxidized glutathione transport via diffusion, lumen
   Oxidized glutathione [chloroplast] <-> Oxidized glutathione [thylakoid Lumen]

8. reduced glutathione transport via diffusion, lumen
   Reduced glutathione [chloroplast] <-> Reduced glutathione [thylakoid Lumen]

9. H2O transport by passive diffusion, Thylakoid Lumen
   H2O [thylakoid Lumen] <-> H2O [chloroplast]
   Genes: CRv4_Au5.s12.g4049.t1 or CRv4_Au5.s17.g7269.t1

10. proton transport via diffusion, thylakoid lumen
   H+ [chloroplast] <-> H+ [thylakoid Lumen]

11. Divalent cation (Mg2+) transport system, thylakoid
   Magnesium [chloroplast] <-> Magnesium [thylakoid Lumen]
   Genes: CRv4_Au5.s13.g4356.t1

12. NADPH transport  by free diffusion, Thylakoid Lumen
   NADPH [chloroplast] <-> NADPH [thylakoid Lumen]

13. NADP transport  by free diffusion, Thylakoid Lumen
   NADP+ [chloroplast] <-> NADP+ [thylakoid Lumen]

14. O2 transport (diffusion), Thylakoid Lumen
   O2 [chloroplast] <-> O2 [thylakoid Lumen]

15. Isopentenyl diphosphate transport via diffusion, thylakoid lumen
   Phytyl diphosphate [chloroplast] <-> Phytyl diphosphate [thylakoid Lumen]

16. Diphosphate transport via diffusion, thylakoid lumen
   Diphosphate [chloroplast] <-> Diphosphate [thylakoid Lumen]

17. chlorophyllide a transport via ABC system, thylakoid lumen
   ATP [chloroplast] + Chlorophyllide a [thylakoid Lumen] + H2O [chloroplast] -> ADP [chloroplast] + Chlorophyllide a [chloroplast] + H+ [chloroplast] + Phosphate [chloroplast]
   Genes: CRv4_Au5.s4.g11849.t1

18. chlorophyllide a transport via ABC system, thylakoid lumen
   ATP [chloroplast] + Chlorophyllide a [chloroplast] + H2O [chloroplast] -> ADP [chloroplast] + Chlorophyllide a [thylakoid Lumen] + H+ [chloroplast] + Phosphate [chloroplast]
   Genes: CRv4_Au5.s4.g11849.t1

Subsystem: Transport, thylakoid lumen